2-Hydroxy-6-oxo-octa-2,4-dienoate (cpd04393) in ModelSEED biochemistry

formula C8H9O4, charge -1, mass 169.0; SMILES CCC(=O)/C=C\C=C(\O)C(=O)[O-]; InChIKey UYUFTVIQTSWWST-QVXLNCAUSA-M

KEGG C07123

Formed in:
- O2 + 3-Ethylcatechol => H+ + 2-Hydroxy-6-oxo-octa-2,4-dienoate (rxn03716, EC 1.13.11.-)
Consumed in:
- H2O + 2-Hydroxy-6-oxo-octa-2,4-dienoate => H+ + Propionate + Oxopent-4-enoate (rxn03667, EC 3.7.1.-)